Pathway figure: Selected molecular targets of resveratrol
Paper: Between the Devil and the Deep Blue Sea—Resveratrol, Sulfotransferases and Sulfatases—A Long and Turbulent Journey from Intestinal Absorption to Target Cells. Izabela Szymkowiak, et al. Molecules. 2023 Apr;28(8). PMC10140952, F4
Possible Homo sapiens genes, matched automatically to the figure's text: AR, SYK, ATG5, ATG7, EGR1, BAX, ATG12, STAT3, ATG14, STAT1, ELK1, PTEN, ABCG2, ABCB1, CDK2, SIRT1, HGF, CAT, EGFR, PLK1, SOD1, AURKA, TLR4, IGF1, CYP3A4

Caption: The selected molecular targets of resveratrol. The activated targets are marked in green, while the inhibited ones are in red. Created with BioRender.com. Abbreviations: AR—androgen receptor; ABCB1—ATP Binding Cassette Subfamily B Member 1; ABCG2—ATP Binding Cassette Subfamily G Member 2; ACS—Acetyl-CoA synthetase; AKT—Protein kinase B, serine/threonine-specific protein kinase; AMPK—AMP-activated protein kinase; AP-1—Activator Protein 1; Atg—anti-thymocyte globulin; AURKA—Aurora kinase A; Bax—Bcl-2-associated X protein; Blc-2—B-cell lymphoma 2; CACT—Carnitine-acylcarnitine translocase; CAT—Catalase; CB-1 receptor—Cannabinoid receptor type 1; Cdk2—Cyclin dependent kinase 2; COX-2—Cyclo-oxygenase 2; CPT-1—Carnitine palmitoyltransferase 1; CREB—cAMP-Response Element Binding protein; CYP3A4—Cytochrome P450 3A4; DA—Dopamine; DNAP—DNA polymerase; EGFR—Epidermal Growth Factor Receptor; Elk-1—ETS (E twenty-six) Like-1 protein; ER—Estrogen receptor ERK1/2—Mitogen-activated protein (MAP) kinase 1/2; FasL—Fas ligand; FOXO3a—Forkhead Box Protein O3a; GM-CSF—Granulocyte Macrophage Colony-Stimulating Factor; GST—Glutathione S-Transferase; HER2—human epidermal growth factor receptor 2; HGF—Hepatocyte growth factor; HIF-α—Hypoxia-Inducible Factor α; HIV-1 RT—HIV-1 reverse transcriptase; HO-1—Heme oxygenase-1; IGF-1—Insulin-like Growth Factor 1; IL-1β—Interleukin 1β; IL-6—Interleukin 6; JAK/STAT—Janus kinase-signal transducer and activator of transcription pathway; MAPK—Mitogen-Activated Protein Kinase; MMP-2—matrix metallopeptidase 2; MMP-9—matrix metallopeptidase 9; mTOR—Mammalian Target of Rapamycin; mTORC1—mammalian target of rapamycin complex 1; NFκB—Nuclear factor-kappa B; NMDA receptor—N-methyl-D-aspartate receptor; NOTCH—Notch signalling pathway receptor family; Nrf-2—Nuclear factor erythroid 2-related factor 2; p21—cyclin-dependent kinase inhibitor 1; p27—Cyclin-dependent kinase inhibitor 1B; p53—Tumor protein P53; PD-1—Programmed cell death 1 receptor; PI3K—Phosphoinositide 3-Kinase; PKC—Protein kinase C; PLK1—Polo-like kinase 1; PTEN—Phosphatase and tensin homolog deleted on chromosome 10; Rb—Retinoblastoma protein; RR—Ribonucleotide reductase; SAPK/JNK—stress-activated protein kinase/Jun N-terminal kinase; SIRT1—Sirtuin; SOD-1—Superoxide dismutase; Src—Non-Receptor Tyrosine Kinase; STAT—Signal Transducer and Activators of Transcription protein family; Syk—Spleen Associated Tyrosine Kinase; TLR4—Toll Like Receptor 4; TNF-α—Tumour Necrosis Factor α; VEGFR—Vascular Endothelial Growth Factor Receptor; 5-HT—Serotonine.
